Source: MetaCyc pathway diagram

Processes:
1. tyr + pyruvate => ala + 4-hydroxyphenylpyruvate
   catalysed by: aromatic amino acid aminotransferase II; tryptophan aminotransferase [cytoplasm]
2. 2-oxoglutarate + tyr <=> 4-hydroxyphenylpyruvate + glu
   catalysed by: aromatic amino acid aminotransferase I; tyrosine aminotransferase; tryptophan aminotransferase [cytoplasm]; AtrD; TyrB (needs or is activated by PLP) (inhibited by 3-methyl-2-oxobutanoate, leu, tyr); AspC; AroJ (inhibited by glu); PhhC; tyrosine aminotransferase (inhibited by carboxymethoxylamine, α-aminooxy-β-phenylpropanoate, (R)-3- (3,4-dihydroxyphenyl)lactate); tyrosine aminotransferase (inhibited by (R)-3- (3,4-dihydroxyphenyl)lactate, carboxymethoxylamine, α-aminooxy-β-phenylpropanoate); TAT
3. H+ + 4-hydroxyphenylpyruvate => CO2 + (4-hydroxyphenyl)acetaldehyde
   catalysed by: pyruvate decarboxylase 3; pyruvate decarboxylase 1
4. H+ + NADH + (4-hydroxyphenyl)acetaldehyde => NAD+ + 4-tyrosol
   catalysed by: alcohol dehydrogenase II; alcohol dehydrogenase III; alcohol dehydrogenase V; alcohol dehydrogenase IV; alcohol dehydrogenase I

The pathway described above is: L-tyrosine degradation III

Identifier: PWY3O-4108
